# NKAP (NFKB activating protein)

Organism: Homo sapiens
Source: CollecTRI2
Regulator class: candidate transcription cofactor
Content: signed links from curated resources and from text mining of abstracts (ExTRI2); counts in brackets are statements of an increase or a decrease

Activated targets (11):
- CXCL12 (C-X-C motif chemokine ligand 12): ExTRI2; PMID 31277684
- CSF1 (colony stimulating factor 1): ExTRI2; PMID 31277684
- MMP9 (matrix metallopeptidase 9): ExTRI2; PMID 31555387
- AKT1 (AKT serine/threonine kinase 1): ExTRI2; PMID 33553160
- NOTCH1 (notch receptor 1): ExTRI2 (2 up, 0 down); PMID 31277684
- RPS6KB1 (ribosomal protein S6 kinase B1): ExTRI2 (2 up, 0 down); PMID 31305121, 37486443
- BCL2 (BCL2 apoptosis regulator): ExTRI2 (2 up, 0 down); PMID 31305121, 31555387
- RELA (RELA proto-oncogene, NF-kB subunit): ExTRI2; PMID 31545474
- CCND1 (cyclin D1): ExTRI2 (2 up, 0 down); PMID 31305121, 31555387
- SLC7A11 (solute carrier family 7 member 11): ExTRI2 (3 up, 0 down); PMID 35064112
- PDK1 (pyruvate dehydrogenase kinase 1): ExTRI2; PMID 31461649

Repressed targets (4):
- BAX (BCL2 associated X, apoptosis regulator): ExTRI2 (0 up, 2 down); PMID 31305121, 31555387
- CASP3 (caspase 3): ExTRI2; PMID 31555387
- INS (insulin): ExTRI2; PMID 25517766
- MTOR (mechanistic target of rapamycin kinase): ExTRI2 (1 up, 1 down); PMID 30464609, 31545474
